esterase (estA) (EC 3.1.1.-): catalytic mechanism

This esterase enzyme is secreted by the bacterium Streptomyces scabies, a causal agent of the potato scab decease. Invasion into the plant host is brought about by the liplytic action of the secreted esterase, which is presumed to hydrolyse specific ester bonds within the suberin lipid which covers the plant tubers. Although the esterase possesses a catalytic triad similar to that of other serine hydrolases, the structure remains unique among known proteins. It is the first example of a naturally occurring enzyme in which a neutral hydrogen bond acceptor, a main chain carbonyl, replaces a carboxylic acid within the triad.
Reference protein: Esterase, estA (P22266) of Streptomyces scabiei
Reaction: water (CHEBI:15377) + carboxylic ester (CHEBI:33308) => alcohol (CHEBI:30879) + carboxylic acid (CHEBI:33575)

Catalytic residues:
- Gly105 (Gly66 in PDB 1esc chain A, CATH 3.40.50.1110), main-N: electrostatic stabiliser
- His322 (His283 in PDB 1esc chain A, CATH 3.40.50.1110): electrostatic stabiliser, proton acceptor, proton donor
- Ser53 (Ser14 in PDB 1esc chain A, CATH 3.40.50.1110): electrostatic stabiliser, nucleofuge, nucleophile, proton acceptor, proton donor
- Asn145 (Asn106 in PDB 1esc chain A, CATH 3.40.50.1110): electrostatic stabiliser, modifies pKa
- Trp319 (Trp280 in PDB 1esc chain A, CATH 3.40.50.1110), main-C: 

Mechanism proposal 1 (rating 3 of 3): A nucleophilic residue attacks at the substrate carbonyl, forming a tetrahedral intermediate (the anionic transition state being stabilised by an oxyanion hole). This collapses to give an acyl-enzyme intermediate, which is hydrolysed to yield the free residue and substrate.
Step 1. His283 abstracts a proton from Ser14, which initates a nucleophilic attack on the carbonyl group of the substrate.
Step 2. The tetrahedral intermediate collapses liberating the alcohol product.
Step 3. His283 abstracts a proton from a water molecule, which initiates a nucleophilic attack on the carbonyl carbon of the covalent enzyme-substrate intermediate.
Step 4. The tetrahedral intermediate collapses eliminating the serine with concomitant deprotonation of His283 to regenerate the active site and final product.
Chemical components: bimolecular nucleophilic addition, enzyme-substrate complex formation, overall product formed, native state of enzyme regenerated, enzyme-substrate complex cleavage, unimolecular elimination by the conjugate base, overall reactant used, proton transfer
References: Mutational analysis of the Streptomyces scabies esterase signal peptide (PMID:8920191); A novel variant of the catalytic triad in the Streptomyces scabies esterase. (PMID:7773790)
